Organism: Pseudomonas aeruginosa PAO1

## Pathways
Microbial metabolism in diverse environments (pae01120); Phosphonate and phosphinate metabolism (pae00440)

## Metabolites
Acetic acid; Phosphate; Phosphonoacetate; Water

Protein: conserved protein (yjdM, PA0128)